Regulator: TRIM68 (tripartite motif containing 68)
Species: Homo sapiens
Database: CollecTRI2
Regulator class: candidate transcription cofactor
Content: signed links from curated resources and from text mining of abstracts (ExTRI2); counts in brackets are statements of an increase or a decrease

Activated targets (3):
- MOAP1 (modulator of apoptosis 1): ExTRI2; PMID 36724555
- AR (androgen receptor): ExTRI2 (2 up, 0 down); PMID 18451177
- KLK3 (kallikrein related peptidase 3): ExTRI2; PMID 18451177

Repressed targets (3):
- IFNB1 (interferon beta 1): ExTRI2; PMID 24999993
- NTRK1 (neurotrophic receptor tyrosine kinase 1): ExTRI2; PMID 24999993
- IFNA1 (interferon alpha 1): ExTRI2; PMID 24999993
